Carbamoyl-phosphate synthase large chain (gene CARB, UniProt A5UKG5, HMDBP12501); also called Carbamoyl-phosphate synthetase ammonia chain

Organism: Methanobrevibacter smithii ATCC 35061
EC: 6.3.4.16, 6.3.5.5
Domains: CPSase_L_D2 (PF02786), CPSase_L_D3 (PF02787), MGS (PF02142)

Pathways:
Alanine, aspartate and glutamate metabolism (map00250); Biosynthesis of cofactors (map01240); L-arginine biosynthesis; Pyrimidine metabolism (map00240); UMP biosynthesis via de novo pathway

Associated metabolites:
Carbamoyl

Gene Ontology:
Biological process: arginine biosynthetic process; 'de novo' UMP biosynthetic process
Molecular function: metal ion binding; ATP binding; carbamoyl-phosphate synthase (glutamine-hydrolyzing) activity

References:
PMID 17563350